Automatic matches of the figure's words to Homo sapiens gene names (unchecked): ACTA2, RAC1, ACTC1, ACTB, RAC3, ABL1, ACTG1, RHOG, MARCKS, ACTA1, RAC2, ACTG2

Caption: Model of Ang-II signaling to the endothelial cytoskeleton via MARCKS and H2O2. This scheme shows that the Ang-II-dependent activation of the AT1R receptor in vascular endothelila cells leads to Rac1 activation and to increased levels of H2O2, both of which are required for MARCKS phosphorylation and cytoskeleton responses. The AT1R blocker losartan blocks downstream Ang-II-stimulated signaling responses. siRNA-mediated knockdown of Rac1 attenuates Ang-II-stimulated MARCKS phosphorylation and translocation, as does the enzymatic degradation of H2O2 after PEG-catalase treatment. MARCKS phosphorylation leads to increased levels of free PIP2 and to the translocation of phospho-MARCKS from the membrane to internal sites, where phosphorylated MARCKS binds actin and promotes formation of adhesion complexes containing vinculin. siRNA-mediated knockdown of cAbl attenuates MARCKS phosphorylation, implicating this protein kinase in the pathway modulating MARCKS phosphorylation. Conversely, siRNA-mediated knockdown of MARCKS leads to an attenuation of c-Abl phosphorylation, suggesting reciprocal regulatory interactions between these two signaling proteins. Taken together, these observations help to establish a central role for MARCKS in Ang-II signaling in the vascular endothelium.
Paper: Angiotensin-II and MARCKS. Hermann Kalwa, et al. J Biol Chem. 2012 Aug 17;287(34):29147-29158. PMC3436582, FIGURE 10
Pathway figure: Ang-II signaling to the endothelial cytoskeleton via MARCKS and H2O2
